Reaction: ATP + Histidine + Indolebutyric acid <-> Diphosphate + AMP + (Indol-3-yl)butanoyl-histidine (SABIO-RK)

Arabidopsis thaliana: Acid--amino-acid ligases (peptide synthases) (EC 6.3.2), GH3.15 (Q8GZ29). Source: Arabidopsis thaliana GH3.15 acyl acid amido synthetase has a highly specific substrate preference for the auxin precursor indole-3-butyric acid (PMID 29462792).
  - ATP + Indolebutyric acid + Histidine => (Indol-3-yl)butanoyl-histidine + Diphosphate + AMP; cofactor Mg2+; rate law Michaelis-Menten; recombinant; concentration(ATP) 0.001 M, concentration(unknown compound) 0.05 mg/ml, concentration(Histidine) 0 to 0.01 M, Km(Histidine) 0.0123 ± 0.00064 M, kcat 0.35 ± 0.006667 s^-1, concentration(Mg2+) 0.003 M, kcat/Km(Histidine) 28 M^-1 s^-1, concentration(Indolebutyric acid) 0.01 M